3-deoxy-D-manno-octulosonate biosynthesis in Bordetella avium (strain 197N)

Class: Carbohydrate biosynthesis

Sub-pathway: 3-deoxy-D-manno-octulosonate from D-ribulose 5-phosphate
Step 2 of 3: 2-dehydro-3-deoxyphosphooctonate aldolase, gene kdsA (BAV2851), UniProt Q2KVK9, EC 2.5.1.55
  D-arabinose 5-phosphate + phosphoenolpyruvate + H2O = 3-deoxy-alpha-D-manno-2-octulosonate-8-phosphate + phosphate [RHEA:14053]
  Location: Cytoplasm
  Evidence for the pathway: by sequence model
